LMCD1: pathway-derived functional interactions
Reactome functional interaction network. Organism: Homo sapiens.

LMCD1 is acted on by [expression control] EP300, PAX5.
LMCD1 is functionally linked, without direction, to [same complex, shared input] GATA6.